Reaction: 2 a cellodextrin (MNXM46032) = CELLULOSE (MNXM497080) + H2O (WATER)
Not balanced or not checked.

The same reaction in each source database:
- ModelSEED: H2O + CELLULOSE = 2 Cellodextrins

Names: cellulase
EC numbers: 3.2.1.4 (cellulase)
Source identifiers: ModelSEED rxn41814
MetaNetX MNXR184260
